Reaction: NADH + Cytochrome c3+ <-> NAD+ + H+ + Cytochrome c2+ (SABIO-RK)

Homo sapiens: [methionine synthase] reductase (EC 1.16.1.8), MTRR (Q9UBK8). Source: Mechanism of coenzyme binding to human methionine synthase reductase revealed through the crystal structure of the FNR-like module and isothermal titration calorimetry (PMID 17892308).
  Cytochrome c3+ + NADH => Cytochrome c2+ + H+ + NAD+